Organism: Gillisella ampelina (strain ATCC BAA-846 / DSM 112012 / S4) (Agrobacterium vitis)

Member: Indoleacetamide hydrolase, gene iaaH (Avi_8287), UniProt Q04557, EC 3.5.1.-
  Function: Hydrolyzes indole-3-acetamide (IAM) into indole-3-acetic acid (IAA).
Member: Tryptophan 2-monooxygenase, gene iaaM (Avi_8288), UniProt Q04564, EC 1.13.12.3
  L-tryptophan + O2 = indole-3-acetamide + CO2 + H2O [RHEA:16165]
  Cofactors: FMN

Pathway: auxin biosynthesis (plant hormone metabolism) in Gillisella ampelina (strain ATCC BAA-846 / DSM 112012 / S4) (Agrobacterium vitis).
